Organism: Streptococcus pneumoniae serotype 4 (strain ATCC BAA-334 / TIGR4)

Member: UTP--glucose-1-phosphate uridylyltransferase, gene cap4C (SP_2092), UniProt P58313, EC 2.7.7.9
  alpha-D-glucose 1-phosphate + UTP + H(+) = UDP-alpha-D-glucose + diphosphate [RHEA:19889]
Member: Tyrosine-protein phosphatase CpsB, gene cpsB (SP_0347), UniProt Q9AHD4, EC 3.1.3.48
  O-phospho-L-tyrosyl-[protein] + H2O = L-tyrosyl-[protein] + phosphate [RHEA:10684]
  Cofactors: Mn(2+)
  Function: Dephosphorylates CpsD. Involved in the regulation of capsular polysaccharide biosynthesis (By similarity).
Member: Capsular polysaccharide biosynthesis protein CpsC, gene cpsC (SP_0348), UniProt Q97SJ6
  Location: Cell membrane; Multi-pass membrane protein
  Function: Required for CpsD phosphorylation. Involved in the regulation of capsular polysaccharide biosynthesis. May be part of a complex that directs the coordinated polymerization and export to the cell surface of the capsular polysaccharide (By similarity).
Member: Tyrosine-protein kinase CpsD, gene cpsD (SP_0349), UniProt Q9AHD2, EC 2.7.10.2
  L-tyrosyl-[protein] + ATP = O-phospho-L-tyrosyl-[protein] + ADP + H(+) [RHEA:10596]
  Regulation: Dephosphorylated and activated by CpsB.
  Function: Involved in the regulation of capsular polysaccharide biosynthesis. Autophosphorylation of CpsD attenuates its activity and reduces the level of encapsulation. May be part of a complex that directs the coordinated polymerization and export to the cell surface of the capsular polysaccharide (By similarity).

Pathway: capsule polysaccharide biosynthesis (capsule biogenesis) in Streptococcus pneumoniae serotype 4 (strain ATCC BAA-334 / TIGR4).
